ModelSEED biochemistry: reactions without an EC number (Primary Database) (part 4 of 108)

21104 reactions.

(enterobacterial common antigen)x2 undecaprenyl-diphosphate + Undecaprenyl-diphospho N-acetylglucosamine-N-acetylmannosaminuronate-N-acetamido-4,6-dideoxy-D-galactose <=> H+ + Bactoprenyl diphosphate + (enterobacterial common antigen)x3 undecaprenyl-diphosphate
  enterobacterial common antigen polymerase (periplasm), rxn08409; MetaCyc RXN-22044; BiGG ECAP2pp; also called enterobacterial common antigen polymerase
(enterobacterial common antigen)x3 undecaprenyl-diphosphate + Undecaprenyl-diphospho N-acetylglucosamine-N-acetylmannosaminuronate-N-acetamido-4,6-dideoxy-D-galactose <=> H+ + Bactoprenyl diphosphate + (enterobacterial common antigen)x4 undecaprenyl-diphosphate
  enterobacterial common antigen polymerase (periplasm), rxn08410; MetaCyc RXN-22045; BiGG ECAP3pp; also called enterobacterial common antigen polymerase
3 (2,3-Dihydroxybenzoyl)adenylate + 3 L-seryl-AMP <=> 6 AMP + 12 H+ + Enterobactin
  ENTG-RXN.c, rxn08420; MetaCyc ENTG-RXN; BiGG ENTCS; also called enterochelin synthase
3 H2O + Enterobactin <=> 3 H+ + 3 2,3-dihydroxybenzoylserine
  RXN0-1661.c, rxn08421; MetaCyc RXN0-1661; BiGG ENTERES; also called Enterochelin Esterase
H2O + D-fructose-6-phosphate => Phosphate + D-Fructose
  D-fructose 6-phosphate phosphatase, rxn08430; dG'0 -3.3 +/- 0.2 kcal/mol (openTECR); BiGG F6PP; Rhea 28558, 28559, 28560, 28561
H2O + Hexanoyl-CoA => CoA + H+ + Hexanoate
  fatty-acid-CoA thioesterase (hexanoate), rxn08446; dG'0 -6.7 +/- 1.5 kcal/mol (dGPredictor); BiGG FACOAE60; Rhea 40115, 40116, 40117, 40118; also called acyl-coa thiolase (c6:0)
H2O + Octanoyl-CoA => CoA + H+ + octanoate
  fatty-acid-CoA thioesterase (octanoate), rxn08447; dG'0 -6.7 +/- 1.5 kcal/mol (dGPredictor); BiGG FACOAE80, PTE9x; Rhea 30143, 30144, 30145, 30146; also called acyl-CoA thioesterase; acyl-coa thiolase (c8:0)
O2 + FMNH2 + ethanesulfonate => H2O + FMN + Acetaldehyde + Sulfite
  FMNH2-dependent monooxygenase (ethanesulfonate), rxn08469; BiGG FDMO1, FDMO3; Rhea 29727, 29728, 29729, 29730; also called FMN-dependent monooxygenase (ethanesulfonate); FMN-dependent monooxygenase (hexanesulfonate); ethane sulfonate monooxygenase
O2 + FMNH2 + Sulfoacetate => H2O + Glyoxalate + FMN + Sulfite
  FMNH2-dependent monooxygenase (sulfoacetate), rxn08471; BiGG FDMO5, FDMO6; Rhea 29311, 29312, 29313, 29314; also called FMN-dependent monooxygenase (sulfoacetate)
FADH2 + 2 Fe+3 => FAD + 2 H+ + 2 Fe+2
  Fe(III) reduction, rxn08491; BiGG FE3Ri; Rhea 30155, 30156, 30157, 30158
Formate + H+ <=> CO2 + H2
  FHLMULTI-RXN.c, rxn08518; dG'0 5.3 +/- 1.0 kcal/mol (Group contribution); MetaCyc FHLMULTI-RXN; BiGG FHL, FHLe; Rhea 27610, 27611, 27612, 27613; also called F or mate-hydrogen lyase; Formate-hydrogen lyase
H2O + GDP-mannose => GDP + H+ + D-Mannose
  GDP-mannose mannosyl hydrolase, rxn08599; dG'0 -7.7 +/- 1.7 kcal/mol (dGPredictor); BiGG GDPMNH; Rhea 28102, 28103, 28104, 28105
H2O + O2 + gamma-glutamyl-putrescine <=> NH3 + H2O2 + gamma-glutamyl-gamma-butyraldehyde
  RXN0-3921.c, rxn08603; MetaCyc RXN0-3921; BiGG GGLUPTO, GGPTRCO; also called gamma glutamyl putrescine oxidase; gammaglutamyl putrescine oxidase
H2O + GppppG => 2 GDP + 2 H+
  Gp4G hydrolase, rxn08667; BiGG GP4GH; Rhea 30203, 30204, 30205, 30206
H2O + Maltotetraose => D-Glucose + Amylotriose
  Maltodextrin glucosidase (maltotetraose), rxn08933; dG'0 -3.2 +/- 0.4 kcal/mol (eQuilibrator); MetaCyc MALTET-RXN; BiGG MLTG2
H2O + Maltopentaose => D-Glucose + Maltotetraose
  Maltodextrin glucosidase (maltopentaose), rxn08934; dG'0 -3.2 +/- 0.4 kcal/mol (eQuilibrator); MetaCyc RXN-14281; BiGG MLTG3
H2O + Maltohexaose => D-Glucose + Maltopentaose
  Maltodextrin glucosidase (maltohexaose), rxn08935; dG'0 -3.2 +/- 0.4 kcal/mol (eQuilibrator); MetaCyc RXN-14282; BiGG MLTG4
Phosphate + Maltopentaose <=> Glucose-1-phosphate + Maltotetraose
  Maltodextrin phosphorylase (maltopentaose), rxn08941; dG'0 0.7 +/- 0.5 kcal/mol (eQuilibrator); MetaCyc RXN-14284; BiGG MLTP1
Phosphate + Maltohexaose <=> Glucose-1-phosphate + Maltopentaose
  Maltodextrin phosphorylase (maltohexaose), rxn08942; dG'0 0.7 +/- 0.5 kcal/mol (eQuilibrator); MetaCyc RXN-14285; BiGG MLTP2
H2O + D-mannose-6-phosphate => Phosphate + D-Mannose
  mannose 6-phosphate phosphatase, rxn08948; dG'0 -2.3 +/- 0.0 kcal/mol (openTECR); BiGG MN6PP; Rhea 28554, 28555, 28556, 28557
H2O + 2-Acetamido-5-oxopentanoate <=> Acetate + L-Glutamate5-semialdehyde
  N-acetylornithine deacetylase, rxn08968; dG'0 -2.8 +/- 0.6 kcal/mol (eQuilibrator); BiGG NACODA; Rhea 30503, 30504, 30505, 30506
H2O + Phosphonate => Phosphate + H+ + H2
  Phosphonate hydrogenase (periplasm), rxn09184; dG'0 -216.2 +/- 1.5 kcal/mol (dGPredictor); BiGG PPTHpp; Rhea 29451, 29452, 29453, 29454; also called Phosphonate hydrogenase
H2O + L-Threonine phosphate => Phosphate + L-Threonine
  phospho-L-threonine phosphatase (periplasmic), rxn09212; dG'0 -7.4 +/- 0.7 kcal/mol (eQuilibrator); MetaCyc RXN-14505; BiGG PTHRpp; Rhea 30579, 30580, 30581, 30582; also called phospho-L-threonine phosphatase
2 O2 + Ubiquinol-8 <=> 2 H+ + 2 O2- + Ubiquinone-8
  quinol monooxygenase (Ubiquinol-8), rxn09219; BiGG QMO2; Rhea 29175, 29176, 29177, 29178
2 O2 + Menaquinol 8 <=> 2 H+ + 2 O2- + Menaquinone 8
  quinol monooxygenase (menaquinol 8), rxn09220; BiGG QMO3; Rhea 29183, 29184, 29185, 29186
ATP + Ribose 1-phosphate <=> ADP + H+ + Ribose 1,5-bisphosphate
  RXN0-1402.c, rxn09221; dG'0 -3.8 +/- 1.5 kcal/mol (dGPredictor); MetaCyc RXN0-1402; BiGG R1PK; Rhea 29775, 29776, 29777, 29778; also called ribose 1-phosphokinase
H2O + ribose-5-phosphate <=> Phosphate + D-Ribose
  ribose 5-phosphate phosphatase, rxn09222; dG'0 -3.3 +/- 1.5 kcal/mol (dGPredictor); BiGG R5PPpp; Rhea 29471, 29472, 29473, 29474
H+ + (CH3)3NO + Menaquinol 8 => H2O + (CH3)3N + Menaquinone 8
  Trimethylamine N-oxide reductase (menaquinol 8), rxn09313; BiGG TMAOR1; Rhea 29279, 29280, 29281, 29282
H+ + (CH3)3NO + 2-Demethylmenaquinol 8 => H2O + (CH3)3N + 2-Demethylmenaquinone 8
  Trimethylamine N-oxide reductase (demethylmenaquinol 8), rxn09315; BiGG TMAOR2; Rhea 30583, 30584, 30585, 30586
H2O + Phosphotyrosine <=> Phosphate + L-Tyrosine
  phospho-L-tyrosine phosphatase (periplasmic), rxn09336; MetaCyc RXN-14534; BiGG TYRPpp; Rhea 30863, 30864, 30865, 30866; also called phospho-L-tyrosine phosphatase
ATP + CoA + tetracosanoate <=> PPi + AMP + Lignoceroyl-CoA
  fatty-acid--CoA ligase (n-C24:0), peroxisomal, rxn09446; dG'0 -3.2 +/- 1.6 kcal/mol (dGPredictor); BiGG FACOAL240p; Rhea 33639, 33640, 33641, 33642; also called fatty-acid--CoA ligase (n-C24:0)
H2O + NADP + L-Glutamate5-semialdehyde => NADPH + L-Glutamate + 2 H+
  Delta-1-pyrroline-5-carboxylate dehydrogenase, mitochondrial, rxn09487; dG'0 -10.8 +/- 0.6 kcal/mol (eQuilibrator); BiGG PUT2, PYR5CDm; Rhea 68412, 68413, 68414, 68415; also called D1-pyrroline-5-carboxylate dehydrogenase; Delta-1-pyrroline-5-carboxylate dehydrogenase
H2O + CoA => Adenosine 3-5-bisphosphate + 2 H+ + Phosphopantetheine
  acyl carrier protein synthase, mitochondrial, rxn09532; KEGG R10747; MetaCyc RXN-10811; BiGG ACPS, ACPSm, COAHLp; Rhea 64988, 64989, 64990, 64991; also called AcylCarrierProteinSynthase; CoA hydrolase; CoA nucleotidohydrolase; acyl carrier protein synthase
H2O2 + L-Methionine <=> H2O + L-Methionine S-oxide
  L-methionine S-oxide reductase (H2O2), rxn09942; MetaCyc RXN0-6721
NADPH + H+ + L-Glycerose <=> NADP + Glycerol
  L-glyceraldehyde reductase, rxn09954; dG'0 -8.2 +/- 0.0 kcal/mol (openTECR); KEGG R10563; MetaCyc RXN-11382, RXN-11709; Rhea 38111, 38112, 38113, 38114; also called alcohol dehydrogenase (L-glyceraldehyde to glycerol, NADP); glycerol:NADP+ oxidoreductase (D/L-glyceraldehyde-forming)
H2O + NAD + Octadecanal => NADH + 2 H+ + ocdca
  aldehyde dehydrogenase (octadecanal, NAD), rxn09964; dG'0 -8.6 +/- 0.4 kcal/mol (eQuilibrator); Rhea 44020, 44021, 44022, 44023
H2O + NAD + Propanal => NADH + 2 H+ + Propionate
  RXN-8946.c.metaexp.NAD_NADH, rxn09967; dG'0 -11.0 +/- 0.7 kcal/mol (eQuilibrator); MetaCyc RXN-8946; Rhea 67256, 67257, 67258, 67259; also called aldehyde dehydrogenase (propanal, NAD)
NADH + H+ + (2E)-Octenoyl-CoA => NAD + Octanoyl-CoA
  acyl-CoA dehydrogenase (octanoyl-CoA), rxn10011; dG'0 -15.5 +/- 0.4 kcal/mol (eQuilibrator); BiGG ACOAD3; Rhea 63232, 63233, 63234, 63235
NADH + H+ + (2E)-Dodecenoyl-CoA => NAD + Lauroyl-CoA
  acyl-CoA dehydrogenase (dodecanoyl-CoA), rxn10013; dG'0 -15.5 +/- 0.4 kcal/mol (eQuilibrator); BiGG ACOAD5; Rhea 45408, 45409, 45410, 45411
NAD + Dihydrodipicolinate <=> NADH + H+ + Dipicolinate
  dipicolinate synthase, rxn10061; MetaCyc RXN-5041; Rhea 32179, 32180, 32181, 32182
H+ + 2-C-methyl-D-erythritol2-4-cyclodiphosphate => H2O + 1-Hydroxy-2-methyl-2-butenyl 4-diphosphate
  RXN-1521.c, rxn10092; MetaCyc RXN-1521; BiGG MECDPDH; also called 1-hydroxy-2-methyl-2-(e)-butenyl 4-diphosphate synthase; 2C-methyl-D-erythritol 2,4 cyclodiphosphate dehydratase; 2C-methyl-D-erythritol2-4cyclodiphosphatedehydratase; not balanced as written (CI:-2)
ATP + L-Threonine + 7-mercaptoheptanoic acid <=> ADP + Phosphate + H+ + 7-mercaptoheptanoylthreonine
  R08323, rxn10425; KEGG R08323; MetaCyc R226-RXN; BiGG 7MHTS; also called 7-mercaptoheptanoylthreonine synthase
ATP + 1-Aminopropan-2-ol <=> ADP + H+ + (R)-1-Aminopropan-2-yl phosphate
  RXN-8627.c, rxn10439; dG'0 -0.9 +/- 0.4 kcal/mol (eQuilibrator); MetaCyc RXN-8627; BiGG APPLP; also called aminopropanol phosphorylase
H2O + sulfoethylcysteine <=> NH3 + Pyruvate + CoM
  coenzyme M synthase, rxn10479; dG'0 -0.1 +/- 0.7 kcal/mol (eQuilibrator); MetaCyc R234-RXN; BiGG COMS
NADPH + NH3 + 2 H+ + tetrahydrodipicolinate <=> NADP + meso-2,6-Diaminopimelate
  diaminopimelate dehydrogenase, rxn10484; MetaCyc RXN-14246; BiGG DAPDH; Rhea 32255, 32256, 32257, 32258
ATP + CoA + Indoleacetate <=> PPi + AMP + S-2-(Indol-3-yl)acetyl-CoA
  phenylacetate-CoA ligase (indoleacetate), rxn10586; dG'0 -2.8 +/- 0.4 kcal/mol (eQuilibrator); MetaCyc RXN-22824; BiGG PACCOAL3; Rhea 69715, 69716, 69717, 69718
H2O + PRPP => Phosphate + H+ + Ribose 1,5-bisphosphate
  5-phosphoribosyl 1-pyrophosphate pyrophosphatase, rxn10591; dG'0 -10.0 +/- 0.7 kcal/mol (eQuilibrator); MetaCyc RXN-10969; BiGG PRPPP; also called phosphoribosylpyrophosphate phosphatase
S-homocitrate <=> H2O + cis-Homoaconitate
  R207-RXN.c, rxn10599; dG'0 1.6 +/- 0.5 kcal/mol (eQuilibrator); MetaCyc R207-RXN; BiGG SHCD; also called (S)-homocitrate dehydratase
L-Cysteine + Sulfoacetaldehyde => H2O + H+ + 2-(sulfomethyl)thiazolidine-4-carboxylic acid
  R232-RXN.c, rxn10603; MetaCyc R232-RXN; BiGG SMTZS; also called sulfomethyl thiazolidine synthase
H2O + trans-homoaconitate <=> S-homocitrate
  R206-RXN.c, rxn10608; dG'0 -1.6 +/- 0.5 kcal/mol (eQuilibrator); MetaCyc R206-RXN; BiGG THACH; also called trans-homoaconitate hydrolase
GTP + Adenosine <=> AMP + GDP + H+
  adenosine kinase, rxn10768; dG'0 -3.4 +/- 1.5 kcal/mol (dGPredictor); BiGG ADNK3; Rhea 52532, 52533, 52534, 52535
Adenosine + dGTP <=> AMP + H+ + dGDP
  adenosine kinase, rxn10769; dG'0 -3.4 +/- 1.5 kcal/mol (dGPredictor); BiGG ADNK4; Rhea 52536, 52537, 52538, 52539
NH4OH => H2O + NH3
  NH4OH dissociation, rxn10772; dG'0 -56.7 +/- 1.0 kcal/mol (Group contribution); MetaCyc RXN-8888; BiGG NH4OHD, NH4OHDs
2 H2O + GTP => 2 Phosphate + 2 H+ + GMP
  GTP diphosphohydrolase, rxn10791; dG'0 -12.0 +/- 0.5 kcal/mol (eQuilibrator); MetaCyc RXN-14201; BiGG GTPH1; Rhea 64904, 64905, 64906, 64907
ATP + H+ + Spectinomycin => PPi + 3''-Adenylylspectinomycin
  spectinomycin 3"-adenylyltransferase, rxn10886; BiGG Spt3AdT; Rhea 63228, 63229, 63230, 63231
(nothing) <=> (nothing)
  aldose 1-epimerase, rxn11291; KEGG R02121, R03852, R04168, R04193, R06183; MetaCyc 3.4.22.64-RXN, DISULISOM-RXN, NUCLEOSIDE-DEOXYRIBOSYLTRANSFERASE-RXN, NUCLEOSIDE-RIBOSYLTRANSFERASE-RXN, RXN-12949, RXN-13572; Rhea 14625, 14626, 14627, 14628, 16021, 16022; not balanced as written (EMPTY)
H+ + 4-methylthio 2-oxobutyrate => CO2 + MTAL
  RXN-7704.c, rxn11345; MetaCyc RXN-7704; Rhea 55076, 55077, 55078, 55079; also called decarboxylase
L-Methionine + Indolepyruvate <=> L-Tryptophan + 4-methylthio 2-oxobutyrate
  Aminotransferase, rxn11348; MetaCyc RXN-14685
H2O + O2 + 2 H+ + 4-Imidazolone-5-propanoate => NH3 + Formate + 4-Oxoglutaramate
  RXN-7593.c, rxn11487; MetaCyc RXN-7593; not balanced as written (CI:-2)
H2O + NADPH + Isopentenyl-ATP => NADP + 3 H+ + trans-Zeatin riboside triphosphate
  RXN-4304.c, rxn11509; dG'0 -11.5 +/- 0.7 kcal/mol (eQuilibrator); MetaCyc RXN-4304; not balanced as written (CI:4)
Isovitexin => Isovitexin 2''-O-arabinoside
  R08126, rxn11512; KEGG R08126; not balanced as written (MI:C:5/H:6/O:4|CI:-2)
UDP-glucose + Trifolin <=> UDP + H+ + Kaempferol 3-O-beta-D-glucosylgalactoside
  R08128, rxn11514; dG'0 -1.4 +/- 0.6 kcal/mol (eQuilibrator); KEGG R08128; MetaCyc RXN-14108; also called kaempferol 3-O-galactoside glucosyltransferase
Naringenin => 8-C-Glucosylnaringenin
  R08129, rxn11515; KEGG R08129; not balanced as written (MI:C:6/H:10/O:5)
8-C-Glucosylnaringenin => 4 H+ + Vitexin
  R08130, rxn11516; KEGG R08130; not balanced as written (CI:2)
Cholesterol => 2 H+ + Provitamin D3
  R08131, rxn11517; KEGG R08131; not balanced as written (CI:2)
Provitamin D3 => Diketol
  R08132, rxn11518; KEGG R08132; not balanced as written (MI:H:-2/O:2)
3beta,5beta-Ketodiol => 2,22-Dideoxyecdysone
  R08133, rxn11519; KEGG R08133; not balanced as written (MI:O:1)
2,22-Dideoxyecdysone => 2-Deoxyecdysone
  R08134, rxn11520; KEGG R08134; not balanced as written (MI:O:1)
2-Deoxyecdysone => Ecdysone
  R08135, rxn11521; KEGG R08135; not balanced as written (MI:O:1)
Diketol => 2,22-Dideoxy-3-dehydroecdysone
  R08136, rxn11522; KEGG R08136; not balanced as written (MI:O:1)
3beta,5beta-Ketodiol => 2 H+ + Diketol
  R08137, rxn11523; dG'0 -11.3 +/- 0.6 kcal/mol (eQuilibrator); KEGG R08137; not balanced as written (CI:-2)
2,22-Dideoxy-3-dehydroecdysone => 3-Dehydro-2-deoxyecdysone
  R08138, rxn11524; KEGG R08138; not balanced as written (MI:O:1)
3-Dehydro-2-deoxyecdysone => 3-Dehydroecdysone
  R08139, rxn11525; KEGG R08139; not balanced as written (MI:O:1)
Farnesol <=> 2 H+ + Farnesal
  R08145, rxn11531; KEGG R08145; not balanced as written (CI:2)
Farnesal <=> Farnesoic acid
  R08146, rxn11532; KEGG R08146; not balanced as written (MI:H:-1/O:1|CI:-1)
Farnesoic acid <=> Methyl farnesoate
  R08147, rxn11533; KEGG R08147; not balanced as written (MI:C:1/H:3|CI:1)
H2O + Juvenile hormone III acid <=> (10S)-Juvenile hormone III acid diol
  R08152, rxn11538; KEGG R08152
H2O + Juvenile hormone III <=> (10S)-Juvenile hormone III diol
  R08153, rxn11539; KEGG R08153
ATP + (10S)-Juvenile hormone III diol <=> ADP + H+ + (10S)-Juvenile hormone III diol phosphate
  R08154, rxn11540; dG'0 -1.7 +/- 0.4 kcal/mol (eQuilibrator); KEGG R08154
Juvenile hormone III => 12-trans-Hydroxy juvenile hormone III
  R08155, rxn11541; KEGG R08155; not balanced as written (MI:O:1)
Farnesoic acid => Juvenile hormone III acid
  R08156, rxn11542; KEGG R08156; not balanced as written (MI:O:1)
S-Adenosyl-L-methionine + tRNA guanine <=> S-Adenosyl-homocysteine + H+ + tRNA containing N1-methylguanine
  S-Adenosyl-L-methionine:tRNA guanine N1-methyltransferase, rxn11548; KEGG R00597; also called S-Adenosyl-L-methionine:tRNA (guanine-N1-)-methyltransferase; not balanced as written (MI:C:-10/H:-15/O:-9/P:-1|CI:2)
S-Adenosyl-L-methionine + tRNA guanine <=> S-Adenosyl-homocysteine + H+ + tRNA containing N2-methylguanine
  S-Adenosyl-L-methionine:tRNA guanine N2-methyltransferase, rxn11549; KEGG R00598; also called R_S_Adenosyl_L_methionine_tRNA_guanine_N2_methyltransferase;_S_Adenosyl_L_methionine_tRNA_guanine_N2___methyltransferase; S-Adenosyl-L-methionine:tRNA (guanine-N2-)-methyltransferase
UDP-xylose <=> UDP + Pentosan
  R01474, rxn11558; KEGG R01474; not balanced as written (MI:H:-4/O:1|CI:-2)
UDP-L-arabinose <=> UDP + Pentosan
  R03079, rxn11566; KEGG R03079; not balanced as written (MI:H:-4/O:1|CI:-2)
Lycopene => beta-Carotene
  R03823, rxn11573; KEGG R03823
PAN + 2 AH2 <=> H2O + Pantol + 2 A
  R03927, rxn11582; KEGG R03927; not balanced as written (MI:H:5/N:2/R:2|CI:1)
GDP-L-fucose + beta-D-Galactosyl-R <=> GDP + H+ + alpha-L-Fucosyl-(1->2)-D-galactosyl-R
  GDP-L-fucose:beta-D-galactosyl-R 2-fucosyltransferase, rxn11591; KEGG R04081
CoproporphyrinogenIII + 3 A <=> Coproporphyrin III + 3 AH2
  R04178, rxn11593; KEGG R04178; not balanced as written (MI:H:-6/N:-3/R:-3)
H2O + 4-Imidazolone-5-propanoate => Formylisoglutamine
  R04282, rxn11596; KEGG R04282; MetaCyc RXN-7587
3 H2O + 4-Imidazolone-5-propanoate + A <=> NH3 + Formate + 4-Oxoglutaramate + AH2
  R04283, rxn11597; KEGG R04283; not balanced as written (MI:H:-2/N:-1/R:-1)
1,6,6-Trimethyl-2,7-dioxabicyclo[3.2.2]nonan-3-one => 4,5-Dihydro-5,5-dimethyl-4-(3-oxobutyl)furan-2(3H)-one
  R04578, rxn11611; KEGG R04578; MetaCyc C04718-C060066-AUTOTRANSFORMATION-RXN
2 O2 + zeta-Carotene + 2 AH2 <=> 4 H2O + Lycopene + 2 A
  R04799, rxn11624; KEGG R04799; not balanced as written (MI:H:4/N:2/R:2)
O2 + beta-Zeacarotene + AH2 <=> 2 H2O + gamma-Carotene + A
  R04803, rxn11626; KEGG R04803; not balanced as written (MI:H:2/N:1/R:1)
Isoglutamine => H2O + Formylisoglutamine
  R04879, rxn11630; KEGG R04879; not balanced as written (MI:C:-1/H:-1/O:-2|CI:1)
Selenocysteine => 3-Seleninoalanine
  R04933, rxn11634; KEGG R04933; not balanced as written (MI:H:-1/O:2|CI:-1)
NADPH + 3'-Phosphoadenylylselenate => NADP + Adenosine 3-5-bisphosphate + H+ + Selenite
  R04940, rxn11637; KEGG R04940
(3Z)-Phycoerythrobilin => (3Z)-Phycocyanobilin
  R04978, rxn11640; dG'0 -14.0 +/- 0.7 kcal/mol (eQuilibrator); KEGG R04978
H2O + 1-Formyl-2-indanone <=> CO2 + 2 H+ + 2-Indanone + 2 e-
  R05545, rxn11658; KEGG R05545; not balanced as written (MI:H:1/R:2|CI:3)
Pyridoxol => 2-Oxobutyrate + Glycolaldehyde + Alanine
  R05840, rxn11664; KEGG R05840; not balanced as written (MI:C:-1/H:-5/O:-4|CI:1)
H2O + Mg-Protoporphyrin IX 13-monomethyl ester + A <=> 13(1)-Hydroxy-Mg-protoporphyrin IX 13-monomethyl ester + AH2
  R06268, rxn11665; KEGG R06268; not balanced as written (MI:H:-2/N:-1/R:-1)
13(1)-Hydroxy-Mg-protoporphyrin IX 13-monomethyl ester + A <=> 13(1)-Oxo-Mg-protoporphyrin IX 13-monomethyl ester + AH2
  R06269, rxn11666; KEGG R06269; not balanced as written (MI:H:-2/N:-1/R:-1)
13(1)-Oxo-Mg-protoporphyrin IX 13-monomethyl ester + A <=> Divinylprotochlorophyllide + AH2
  R06270, rxn11667; KEGG R06270; not balanced as written (MI:H:-2/N:-1/R:-1)
Hygrine => CO2 + 1-Methylpyrrolinium
  RXN-8252.c, rxn11675; MetaCyc RXN-8252; not balanced as written (MI:C:2/H:6/O:-1)
H2O + Terephthalate => Benzoate + H2CO3
  R07835, rxn11689; dG'0 -3.5 +/- 0.5 kcal/mol (eQuilibrator); KEGG R07835; obsolete duplicate of rxn07626, rxn33225, rxn33311
O2 + 4 4-Hydroxylamino-2,6-dinitrotoluene => 4 H2O + 2 2,2',6,6'-Tetranitro-4,4'-azoxytoluene
  R08020, rxn11690; KEGG R08020
O2 + 2 4-Hydroxylamino-2,6-dinitrotoluene + 2 2-Hydroxylamino-4,6-dinitrotoluene => 4 H2O + 2 2,4',6,6'-Tetranitro-2',4-azoxytoluene
  R08037, rxn11691; KEGG R08037
O2 + 4 2-Hydroxylamino-4,6-dinitrotoluene => 4 H2O + 2 4,4',6,6'-Tetranitro-2,2'-azoxytoluene
  R08038, rxn11692; KEGG R08038
H2O + NADPH + Isopentenyl-AMP => NADP + 3 H+ + trans-Zeatin riboside monophosphate
  RXN-4308.c, rxn11693; dG'0 -11.5 +/- 0.7 kcal/mol (eQuilibrator); MetaCyc RXN-4308; not balanced as written (CI:4)
H2O + trans-Zeatin riboside diphosphate => Phosphate + 2 H+ + trans-Zeatin riboside monophosphate
  R08064, rxn11694; dG'0 -7.2 +/- 1.8 kcal/mol (dGPredictor); KEGG R08064; MetaCyc RXN-4312
2 H+ + trans-Zeatin riboside monophosphate <=> Dihydrozeatin riboside monophosphate
  R08065, rxn11695; dG'0 -1.2 +/- 0.6 kcal/mol (eQuilibrator); KEGG R08065; not balanced as written (CI:-2)
H2O + trans-Zeatin riboside monophosphate => Phosphate + trans-Zeatin riboside
  R08070, rxn11696; dG'0 -3.3 +/- 1.5 kcal/mol (dGPredictor); KEGG R08070; also called RXN-4314
2 H+ + Azathioprine <=> Mercaptopurine + 1-Methyl-4-nitroimidazole
  R08234, rxn11762; KEGG R08234; not balanced as written (CI:-2)
H+ + Hydrazine + Isonicotinic acid => H2O + Isoniazid
  R08251, rxn11779; KEGG R08251
Glycine + Isonicotinic acid <=> H2O + Isonicotinylglycine
  rxn11780, rxn11780; dG'0 1.2 +/- 0.6 kcal/mol (eQuilibrator); KEGG R08252
Pyruvate + Isoniazid => H2O + Isoniazid pyruvate
  R08253, rxn11781; KEGG R08253
2-Oxoglutarate + Isoniazid => H2O + Isoniazid alpha-ketoglutaric acid
  R08254, rxn11782; KEGG R08254
4-Hydroxycyclophosphamide <=> Aldophosphamide
  R08278, rxn11806; KEGG R08278
Aldophosphamide <=> H+ + Propenal + Phosphamide mustard
  R08279, rxn11807; KEGG R08279
Nornitrogen mustard => Carboxyphosphamide
  R08284, rxn11812; KEGG R08284; not balanced as written (MI:C:-3/H:-4/N:-1/O:-4/P:-1|CI:2)
4-Hydroxyifosfamide <=> Aldoifosfamide
  R08288, rxn11816; KEGG R08288
Aldoifosfamide <=> H+ + Propenal + Isophosphamide mustard
  R08289, rxn11817; KEGG R08289
Alcoifosfamide => 2 H+ + Aldoifosfamide
  R08290, rxn11818; KEGG R08290; not balanced as written (CI:-2)
4-Hydroxyifosfamide <=> 2 H+ + 4-Ketoifosfamide
  R08291, rxn11819; dG'0 4.1 +/- 1.7 kcal/mol (dGPredictor); KEGG R08291; not balanced as written (CI:2)
Aldoifosfamide => Carboxyifosfamide
  R08292, rxn11820; KEGG R08292; not balanced as written (MI:H:-1/O:1|CI:-1)
Monoethylglycinexylidide => GX
  R08296, rxn11824; KEGG R08296; not balanced as written (MI:C:-2/H:-4)
3-Hydroxylidocaine <=> 3-Hydroxymonoethylglycinexylidide
  R08297, rxn11825; KEGG R08297; not balanced as written (MI:C:-2/H:-4)
Monoethylglycinexylidide => 3-Hydroxymonoethylglycinexylidide
  R08298, rxn11826; KEGG R08298; not balanced as written (MI:O:1)
2,6-DMA => GX
  R08299, rxn11827; KEGG R08299; not balanced as written (MI:C:-2/H:-4/N:-1/O:-1|CI:-1)
2,6-DMA => 3,5-Dimethyl-4-aminophenol
  R08301, rxn11829; KEGG R08301; not balanced as written (MI:O:1)
4-Hydroxy-5-phenyltetrahydro-1,3-oxazin-2-one => 3-Carbamoyl-2-phenylpropionaldehyde
  R08309, rxn11837; KEGG R08309
3-Hydroxycarbamazepine => 2,3-Dihydroxycarbamazepine
  R08315, rxn11843; KEGG R08315; not balanced as written (MI:O:1)
2,3-Dihydroxycarbamazepine => 2 H+ + Carbamazepine-o-quinone
  R08316, rxn11844; KEGG R08316; not balanced as written (CI:2)
Carbamazepine => 2-Hydroxycarbamazepine
  R08317, rxn11845; KEGG R08317; not balanced as written (MI:O:1)
2-Hydroxyiminostilbene => 2 H+ + 2H-Dibenz[b,f]azepin-2-one
  R08319, rxn11847; KEGG R08319; not balanced as written (CI:2)
2-Hydroxycarbamazepine => 2,3-Dihydroxycarbamazepine
  R08320, rxn11848; KEGG R08320; not balanced as written (MI:O:1)
GP 47779 => 2 H+ + Oxcarbazepine
  R08321, rxn11849; dG'0 -11.3 +/- 0.6 kcal/mol (eQuilibrator); KEGG R08321; not balanced as written (CI:-2)
GP 47779 => Dihydroxycarbazepine
  R08322, rxn11850; KEGG R08322; not balanced as written (MI:O:1)
H+ + 2-Oxosuberate => CO2 + 7-oxoheptanoic acid
  R08328, rxn11855; KEGG R08328; MetaCyc R224-RXN
4-Ene-VPA <=> 2 H+ + 2,4-Diene-VPA
  R08329, rxn11856; dG'0 1.2 +/- 0.6 kcal/mol (eQuilibrator); KEGG R08329; not balanced as written (CI:2)
4-OH-VPA => 2 H+ + 4-Keto-VPA
  R08330, rxn11857; dG'0 -7.1 +/- 0.5 kcal/mol (eQuilibrator); KEGG R08330; not balanced as written (CI:2)
4-Keto-VPA => 2-PSA
  R08333, rxn11860; dG'0 -51.0 +/- 1.2 kcal/mol (Group contribution); KEGG R08333; not balanced as written (MI:C:-1/H:-3/O:1|CI:-1)
5-OH-VPA => 2-PGA
  R08334, rxn11861; KEGG R08334; not balanced as written (MI:H:-3/O:1|CI:-1)
3-OH-VPA => 2 H+ + 3-Keto-VPA
  R08335, rxn11862; dG'0 -7.1 +/- 0.5 kcal/mol (eQuilibrator); KEGG R08335; not balanced as written (CI:2)
Valproic acid <=> 2 H+ + 2-Ene-VPA
  R08336, rxn11863; dG'0 1.2 +/- 0.6 kcal/mol (eQuilibrator); KEGG R08336; not balanced as written (CI:2)
Valproic acid <=> 2 H+ + 3-Ene-VPA
  R08337, rxn11864; dG'0 2.0 +/- 0.5 kcal/mol (eQuilibrator); KEGG R08337; not balanced as written (CI:2)
H2O + 2-Ene-VPA <=> 3-OH-VPA
  R08338, rxn11865; dG'0 0.2 +/- 0.5 kcal/mol (eQuilibrator); KEGG R08338
1-Hydroxyalkyl-sn-glycerol <=> Glycerol + RCHO
  R08372, rxn11883; KEGG R08372
2 H+ + Dehydrodolichol diphosphate <=> Dolichyl diphosphate
  R08375, rxn11886; KEGG R08375; not balanced as written (MI:C:55/H:87|CI:-3)
Squalene 2,3-oxide => Euphol
  R08376, rxn11887; KEGG R08376
Euphol => Azadirachtin
  R08377, rxn11888; KEGG R08377; not balanced as written (MI:C:5/H:-6/O:15)
Squalene 2,3-oxide => Cucurbitacin E
  R08378, rxn11889; KEGG R08378; not balanced as written (MI:C:2/H:-6/O:7)
Nerol => Geranyldiphosphate
  R08393, rxn11903; KEGG R08393; not balanced as written (MI:H:1/O:-6/P:-2|CI:3)
Neral => Geranyldiphosphate
  R08394, rxn11904; KEGG R08394; not balanced as written (MI:H:-1/O:-6/P:-2|CI:3)
beta-Citronellol => Geranyldiphosphate
  R08397, rxn11907; KEGG R08397; not balanced as written (MI:H:3/O:-6/P:-2|CI:3)
Geranial => Geranyldiphosphate
  R08398, rxn11908; KEGG R08398; not balanced as written (MI:H:-1/O:-6/P:-2|CI:3)
(R)-(+)-Citronellal => Geranyldiphosphate
  R08399, rxn11909; KEGG R08399; not balanced as written (MI:H:1/O:-6/P:-2|CI:3)
ent-Kaurene => Stevioside
  R08401, rxn11910; KEGG R08401; not balanced as written (MI:C:18/H:28/O:18)
Ginkgolide A => Copalyl diphosphate
  R08402, rxn11911; KEGG R08402; not balanced as written (MI:H:-9/O:2/P:-2|CI:3)
L-Selenocysteinyl-tRNA(Sec) <=> Selenoprotein
  rxn11950, rxn11950; KEGG R00171; not balanced as written (MI:C:-13/H:-16/N:-1/O:-16/P:-2/R:-3/Se:-1|CI:2)
ATP + Glycine + Niacin <=> PPi + AMP + H+ + Nicotinurate
  R01723, rxn11953; KEGG R01723
hn + Rhodopsin <=> Bathorhodopsin
  R02905, rxn11969; KEGG R02905
Dopaquinone => H+ + Leucodopachrome
  R02962, rxn11972; KEGG R02962; MetaCyc RXN-8483
Provitamin D3 + hn <=> Vitamin D3
  R03311, rxn11981; KEGG R03311
S + AH2 <=> H2S + A
  Sulfur oxidoreductase, rxn11983; KEGG R03533; not balanced as written (MI:H:1/N:1/R:1|CI:-1)
Ergosterol + hn <=> Vitamin D2
  R03677, rxn11990; KEGG R03677
2 ATP + 1-Phosphatidyl-1D-myo-inositol 3-phosphate <=> 2 ADP + 2 H+ + Phosphatidylinositol-3,4,5-trisphosphate
  R04504, rxn11999; KEGG R04504
6-Hydroxyhexan-6-olide => H+ + 6-Oxohexanoate
  R05098, rxn12004; KEGG R05098; MetaCyc RXN-14101; Rhea 25168, 25169, 25170, 25171
DNTP + 3 AH2 <=> 2 H2O + Aminoparathion + 3 A
  R05346, rxn12007; KEGG R05346; not balanced as written (MI:H:6/N:3/R:3)
Soyasapogenol B => Soyasaponin I
  R06500, rxn12011; KEGG R06500; not balanced as written (MI:C:18/H:27/O:15|CI:-1)
Dehydrorabelomycin + L-Amino acid <=> CO2 + Phenanthroviridone aglycon
  rxn12012, rxn12012; KEGG R06669; not balanced as written (MI:H:-4/O:1)
2 O2 + 2 2,3,6-Trihydroxypyridine => 2 H2O2 + H+ + Blue pigment
  R07948, rxn12015; KEGG R07948
Glycine + Isonicotinic acid <=> H2O + Isonicotinylglycine
  R08252, rxn12027; dG'0 1.2 +/- 0.6 kcal/mol (eQuilibrator); KEGG R08252; obsolete duplicate of rxn11780
2,6-DMA => 2-Amino-3-methylbenzoate
  R08302, rxn12034; KEGG R08302; not balanced as written (MI:H:-3/O:2|CI:-1)
H2O + H+ + Felbamate => CO2 + NH3 + 2-Phenyl-1,3-propanediol monocarbamate
  R08305, rxn12035; KEGG R08305
H+ + 3-Carbamoyl-2-phenylpropionaldehyde => CO2 + NH3 + Atropaldehyde
  R08308, rxn12036; KEGG R08308
H2O + 5-Phenyl-1,3-oxazinane-2,4-dione <=> H+ + 3-Carbamoyl-2-phenylpropionic acid
  R08311, rxn12037; KEGG R08311
Dehydroascorbate + TSH <=> L-Ascorbate + H+ + TSST
  R08358, rxn12048; KEGG R08358
TSH + Tryparedoxin disulfide <=> 2 H+ + TSST + Tryparedoxin
  R08361, rxn12051; KEGG R08361; not balanced as written (CI:2)
2 (+)-delta-Cadinene => Gossypol
  R08371, rxn12055; KEGG R08371; not balanced as written (MI:H:-18/O:8)
2 S-Adenosyl-L-methionine + XAN => 2 S-Adenosyl-homocysteine + 2 H+ + Theophylline
  R08410, rxn12060; KEGG R08410
L-Leucine => Isovaleric acid
  R08411, rxn12061; dG'0 1.2 +/- 1.1 kcal/mol (Group contribution); KEGG R08411; not balanced as written (MI:C:-1/H:-4/N:-1|CI:-1)
Dolichotheline => L-Histidine + Isovaleric acid
  R08412, rxn12062; KEGG R08412; not balanced as written (MI:C:-1/H:-1/O:-3|CI:1)
Pilocarpine => L-Histidine
  R08413, rxn12063; KEGG R08413; not balanced as written (MI:C:5/H:7/N:-1)
3 H+ + delta1-Piperideine-6-L-carboxylate <=> L-Pipecolate
  R08414, rxn12064; KEGG R08414; not balanced as written (CI:-2)
1-Indolizidinone => L-Pipecolate
  R08415, rxn12065; KEGG R08415; not balanced as written (MI:C:2/H:3/O:-1|CI:1)
1-Indolizidinone => Swainsonine
  R08416, rxn12066; KEGG R08416; not balanced as written (MI:H:2/O:2)
1-Indolizidinone => Slaframine
  R08417, rxn12067; KEGG R08417; not balanced as written (MI:C:2/H:5/N:1/O:1)
Cadaverine => Lupinine
  R08418, rxn12068; KEGG R08418; not balanced as written (MI:C:5/H:4/N:-1/O:1|CI:-1)
Cadaverine <=> Sparteine
  R08419, rxn12069; KEGG R08419; not balanced as written (MI:C:10/H:12)
Sparteine => Cytisine
  R08420, rxn12070; KEGG R08420; not balanced as written (MI:C:-4/H:-13/O:1|CI:-1)
Cadaverine <=> Lupanine
  R08421, rxn12071; KEGG R08421; not balanced as written (MI:C:10/H:9/O:1|CI:-1)
(-)-Sedamine => (E)-Cinnamate + Piperideine
  R08422, rxn12072; KEGG R08422; not balanced as written (MI:H:5/O:-1|CI:1)
CoA + Lobelanine => (E)-Cinnamate + Benzoyl-CoA + Piperideine
  R08423, rxn12073; KEGG R08423; not balanced as written (MI:C:1/H:5/O:-1|CI:1)
Lobeline => 2 H+ + Lobelanine
  R08424, rxn12074; dG'0 -7.2 +/- 0.5 kcal/mol (eQuilibrator); KEGG R08424; not balanced as written (CI:-2)
N-Methylpelletierine <=> 2 H+ + Pseudopelletierine
  R08425, rxn12075; KEGG R08425; not balanced as written (CI:2)
3,6-Dihydronicotinic acid => 2 H+ + Niacin
  R08426, rxn12076; KEGG R08426; not balanced as written (CI:-2)
Cuskhygrine => 1-Methylpyrrolinium
  R08427, rxn12077; KEGG R08427; not balanced as written (MI:C:8/H:16/N:1/O:1|CI:1)
1-Methylpyrrolinium <=> Tropinone
  R08431, rxn12078; KEGG R08431; not balanced as written (MI:C:3/H:4/O:1)
Littorine <=> Daturine
  R08434, rxn12081; dG'0 1.0 +/- 0.1 kcal/mol (eQuilibrator); KEGG R08434; MetaCyc RXN-8255
L-Phenylalanine => Protocatechualdehyde
  R08435, rxn12082; KEGG R08435; not balanced as written (MI:C:-2/H:-5/N:-1/O:1)
Norbelladine => Tyramine + Protocatechualdehyde
  R08436, rxn12083; KEGG R08436; not balanced as written (MI:O:-1)
4'-O-Methylnorbelladine <=> 2 H+ + Crinine
  R08439, rxn12085; KEGG R08439; not balanced as written (CI:2)
4'-O-Methylnorbelladine => 2 H+ + N-Demethylnarwedine
  R08440, rxn12086; KEGG R08440; not balanced as written (CI:2)
Salsolinol => L-Dopa
  R08443, rxn12089; KEGG R08443; not balanced as written (MI:C:1/H:3/O:-2|CI:1)
Dopamine <=> Mescaline
  R08444, rxn12090; KEGG R08444; not balanced as written (MI:C:3/H:6/O:1)
Dopamine => Anhalamine
  R08445, rxn12091; KEGG R08445; not balanced as written (MI:C:3/H:4/O:1)
(S)-Autumnaline => Dopamine + 4-hydroxydihydrocinnamaldehyde
  R08447, rxn12093; KEGG R08447; not balanced as written (MI:C:4/H:6/O:1)
(S)-Autumnaline <=> 2 H+ + Isoandrocymbine
  R08448, rxn12094; KEGG R08448; not balanced as written (CI:2)
O-Methylandrocymbine <=> N-Formyldemecolcine
  R08450, rxn12096; KEGG R08450; not balanced as written (MI:H:-3/O:1|CI:-1)
Colcemid => Deacetylcolchicine
  R08452, rxn12098; KEGG R08452; not balanced as written (MI:C:-1/H:-2)
Deacetylcolchicine => Colchicine
  R08453, rxn12099; KEGG R08453; not balanced as written (MI:C:2/H:1/O:1|CI:-1)
(S)-Autumnaline <=> 2 H+ + Floramultine
  R08454, rxn12100; KEGG R08454; not balanced as written (CI:2)
(S)-Coclaurine => N-Norreticuline
  R08456, rxn12102; KEGG R08456; not balanced as written (MI:C:1/H:2/O:1)
Papaverine => N-Norreticuline
  R08457, rxn12103; KEGG R08457; not balanced as written (MI:C:2/H:-1|CI:-1)
(S)-N-Methylcoclaurine + (R)-N-Methylcoclaurine <=> Tubocurarine
  R08458, rxn12104; KEGG R08458; not balanced as written (MI:C:1/H:-2)
2 (S)-N-Methylcoclaurine <=> Tetrandrine
  R08459, rxn12105; KEGG R08459; not balanced as written (MI:C:2)
(+)-Reticuline => 3 H+ + Isoboldine
  R08460, rxn12106; KEGG R08460; not balanced as written (CI:2)
Vanillylamine => Vanillin
  vanillylamine:succinate-semialdehyde aminotransferase, rxn12107; KEGG R08461; not balanced as written (MI:H:4/N:1/O:-1|CI:1)
Cathinone => L-Phenylalanine
  R08463, rxn12108; KEGG R08463; not balanced as written (MI:H:1/O:-1|CI:1)
Cathine => 2 H+ + Cathinone
  R08464, rxn12109; dG'0 -7.3 +/- 0.5 kcal/mol (eQuilibrator); KEGG R08464; not balanced as written (CI:-2)
Norephedrine => 2 H+ + Cathinone
  R08466, rxn12111; dG'0 -7.3 +/- 0.5 kcal/mol (eQuilibrator); KEGG R08466; MetaCyc RXN-9339; not balanced as written (CI:-2)
1,3-Dihydroxy-N-methylacridone => Melicopicine
  R08470, rxn12115; KEGG R08470; not balanced as written (MI:C:4/H:8/O:2)
Acronine => 1,3-Dihydroxy-N-methylacridone
  R08471, rxn12116; KEGG R08471; not balanced as written (MI:C:6/H:8)
Rutacridone => 1,3-Dihydroxy-N-methylacridone
  R08472, rxn12117; KEGG R08472; not balanced as written (MI:C:5/H:6)
4-Hydroxy-2-quinolone => Anthranilate
  R08473, rxn12118; KEGG R08473; not balanced as written (MI:C:2)
4-Hydroxy-2-quinolone <=> Platydesmine
  R08474, rxn12119; KEGG R08474; not balanced as written (MI:C:6/H:11/O:1|CI:1)
Dictamnine => Platydesmine
  R08475, rxn12120; KEGG R08475; not balanced as written (MI:C:-3/H:-8/O:-1)
Dictamnine => Skimmianine
  R08476, rxn12121; KEGG R08476; not balanced as written (MI:C:2/H:4/O:2)
Vasicine => Anthranilate + 1-Pyrroline
  R08477, rxn12122; KEGG R08477; not balanced as written (MI:O:-1|CI:2)
Vasicine => L-Aspartate + N-Acetylanthranilate
  R08478, rxn12123; KEGG R08478; not balanced as written (MI:C:-2/H:-1/O:-6|CI:3)
2 S-Adenosyl-L-methionine + Tryptamine => 2 S-Adenosyl-homocysteine + Psilocin
  R08479, rxn12124; KEGG R08479; not balanced as written (MI:H:-2/O:1|CI:-2)
Psilocin => Psilocybin
  R08480, rxn12125; KEGG R08480; not balanced as written (MI:H:-1/O:3/P:1|CI:-2)
Tryptamine => Physostigmine
  R08481, rxn12126; KEGG R08481; not balanced as written (MI:C:5/H:8/N:1/O:2|CI:-1)
Tryptamine => Harman
  R08482, rxn12127; KEGG R08482; not balanced as written (MI:C:2/H:-2)
Tryptamine => Harmaline
  R08484, rxn12128; KEGG R08484; not balanced as written (MI:C:3/H:2/O:1)